Vmn1r89 (MGI:MGI:2159697)
GO-CAM causal activity model. Organism: Mus musculus.

Annotated activities:
- Vmn1r89 acts causally upstream of or within response to pheromone [PMID 11802169]
- Vmn1r89 has pheromone binding [PMID 11802169]
- Vmn1r89 has pheromone receptor activity [PMID 11802169]
Other statements:
- Vmn1r89 (located in plasma membrane) [PMID 11802169]